Organism: Schizosaccharomyces pombe 972h-
Assembly: Heterodecamer

Components:
tif225 (Translation initiation factor eIF2B subunit epsilon, UniProt P56287), 2 copies
tif223 (Translation initiation factor eIF2B subunit gamma, UniProt P56288), 2 copies
tif224 (Translation initiation factor eIF2B subunit delta, UniProt Q09924), 2 copies
gcn3 (Translation initiation factor eIF2B subunit alpha, UniProt Q9USP0), 2 copies
tif222 (Translation initiation factor eIF2B subunit beta, UniProt Q9UT76), 2 copies

PDB structures: 6JLY, 5B04, 31048492
Evidence: physical interaction evidence used in manual assertion (ECO:0000353); intact:EBI-16198574
References: PMID 26901872

Complex: Eukaryotic translation initiation factor 2B complex
Complex Portal accession: CPX-26736

Plays a critical regulatory role in eukaryotic translation initiation. Acts as a guanine nucleotide exchange factor (GEF) catalyzing the exchange of GDP on eIF2-GDP for GTP, thus reactivating eIF2 and allowing subsequent rounds of translation initiation. This activity is inhibited by the when phosphorylated eIF2 (alpha subunit) binds to eIF2B. Phosphorylation of eIF2 occurs in response to nutrient starvation and thus prevents further protein synthesis. eIF2B also acts as a GDP dissociation inhibitor (GDI) displacement factor that can recruit eIF2 from the eIF2.GDP/eIF5 GDI complex prior to GEF action.

Properties: The 2xgcn3:2xtif222:2xtif224 (alpha:beta:delta) hexameric regulatory subcomplex binds 2xtif223:2xtif225 (gamma:epsilon) dimeric catalytic subcomplexes on its opposite sides.

Gene Ontology: eukaryotic translation initiation factor 2B complex (GO:0005851); regulation of translational initiation (GO:0006446); translation initiation factor activity (GO:0003743); guanyl-nucleotide exchange factor activity (GO:0005085)